Drug: Latozinemab (USAN/INN)
KEGG drug D12427

[Properties]
  Formula: C6484H10078N1720O2037S42
  Exact mass: 145974.6160
  Mol weight: 146064.51
  Type: Peptide Monoclonal antibody
  Sequence: (Heavy chain) QVQLQESGPG LVKPSETLSL TCAVSGYSIS SGYYWGWIRQ PPGKGLEWIG TIYHSGSTYY NPSLKSRVTI SVDTSKNQFS LKLSSVTAAD TAVYYCARQG SIKQGYYGMD VWGQGTTVTV SSASTKGPSV FPLAPSSKST SGGTAALGCL VKDYFPEPVT VSWNSGALTS GVHTFPAVLQ SSGLYSLSSV VTVPSSSLGT QTYICNVNHK PSNTKVDKKV EPKSCDKTHT CPPCPAPEAA GGPSVFLFPP KPKDTLMISR TPEVTCVVVD VSHEDPEVKF NWYVDGVEVH NAKTKPREEQ YNSTYRVVSV LTVLHQDWLN GKEYKCKVSN KALPASIEKT ISKAKGQPRE PQVYTLPPSR DELTKNQVSL TCLVKGFYPS DIAVEWESNG QPENNYKTTP PVLDSDGSFF LYSKLTVDKS RWQQGNVFSC SVMHEALHNH YTQKSLSLSP GK (Light chain) DIVMTQSPLS LPVTPGEPAS ISCRSSQSLL RSTGYNYLDW YLQKPGQSPQ LLIYLGSNRA SGVPDRFSGS GSGTDFTLKI SRAEAEDVGV YYCMQQQEAP LTFGGGTKVE IKRTVAAPSV FIFPPSDEQL KSGTASVVCL LNNFYPREAK VQWKVDNALQ SGNSQESVTE QDSKDSTYSL SSTLTLSKAD YEKHKVYACE VTHQGLSSPV TKSFNRGEC (Disulfide bridge: H22-H96, H149-H205, H225-L219, H231-H'231, H234-H'234, H266-H326, H372-H430, H'22-H'96, H'149-H'205, H'225-L'219, H'266-H'326, H'372-H'430, L23-L93, L139-L199, L'23-L'93, L'139-L'199)

[Efficacy]
  Dementia therapeutic agent

[Targets]
  SORT1

[Pathways of the targets]
  Neurotrophin signaling pathway (hsa04722)

[Classification]
  Target-based classification of drugs > Not elsewhere classified > Cellular process > Membrane trafficking > SORT1

[Comment]
  Treatment of dementia

[Cross-references]
  CAS: 2376132-27-1
  PubChem: 497620840
